Pathway figure: Diagram of NK cell receptor signaling:
Paper: TRIGGERED: Could refocused cell signaling be key to NK cell-based HIV immunotherapeutics?. Sho Sugawara, et al. AIDS. :10.1097/QAD.0000000000002743. PMC7775286, F1
Possible Homo sapiens genes, matched automatically to the figure's text: LAT, KIR2DL4, SYK, ZAP70, FYN, VAV1

Caption: The activating and inhibitory receptors regulate NK cell responses. NKp46, NKp44, NKp30, NKG2C/CD94, KIRs with short cytoplasmic tail (KIR-S), KIR2DL4, and NKG2D are known to transduce activating signals. Each activating receptor utilizes Immunoreceptor Tyrosine-based Activating Motif (ITAM)-bearing (CD3ζ, FcRγ, or DAP12) or non-bearing (DAP10) adaptor proteins for signal transduction summarized in the figure. Upon recognition of their ligands, CD3ζ, FcRγ, DAP10 and DAP12 are phosphorylated. Syk and ZAP70 are activated by the phosphorylation of ITAM-bearing signaling adaptors. Syk and ZAP70 then phosphorylates transmembrane (LAT) and cytosolic (SLP76) adaptor molecules, which activates other kinases and signaling molecules such as ERK, JNK, PLCγ, Vav-2 and Vav-3. NKG2D transduces ITAM-independent pathway, where engagement of NKG2D phosphorylates DAP10, and subsequently activates PLCγ2, Vav-1, and NFκB. Conversely, NKG2A/CD94 and KIRs with long intracellular domain (KIR-L) provide inhibitory signals. The signaling is initiated by the phosphorylation of Immunoreceptor Tyrosine-based Inhibitory Motif (ITIM) domain of the inhibitory receptors, which recruits phosphatases including SHP-1. CD3ζ, FcRγ, or DAP12 are dephosphorylated by phosphatases, which deactivates Syk and ZAP70. 2B4 signaling could be either activating or inhibitory depending on the level of SLAM-associated protein (SAP). When SAP is expressed, SAP binds to Immunoreceptor Tyrosine-based Switch Motif (ITSM) domain of 2B4 upon recognition of its ligands, and recruits Fyn. Syk/ZAP70 phosphorylation is enhanced by Fyn, thereby increasing activating signals. In the absence of SAP, however, 2B4 recruits phosphatases and inhibitory kinases such as SHIP-1, which diminishes ITAM-based signaling. Therapeutic approaches to improve NK cell responses include blockade of KIR-Ls, and NKG2A signaling targeting reduction of inhibitory signals. Another strategy is to use small molecules to modulate intracellular activating or inhibitory signals such as ZAP70 activators or phosphatase inhibitors.
